# (S)-3-hydroxytetradecanoyl-CoA:NAD+ oxidoreductase
KEGG reaction R04739

Equation
(S)-3-Hydroxytetradecanoyl-CoA + NAD+ <=> 3-Oxotetradecanoyl-CoA + NADH

Compounds
  NAD+ (C00003, C21H28N7O14P2)
  NADH (C00004, C21H29N7O14P2)
  (S)-3-Hydroxytetradecanoyl-CoA (C05260, C35H62N7O18P3S)
  3-Oxotetradecanoyl-CoA (C05261, C35H60N7O18P3S)

Substrate-product pairs
  NAD+ / NADH (RC00001)
  (S)-3-Hydroxytetradecanoyl-CoA / 3-Oxotetradecanoyl-CoA (RC00029)

Pathways
  Fatty acid elongation (map00062)
  Fatty acid degradation (map00071)
  Metabolic pathways (map01100)
  Fatty acid metabolism (map01212)

Modules
  Fatty acid elongation in mitochondria (M00085)
  beta-Oxidation (M00087)

Enzymes
  long-chain-3-hydroxyacyl-CoA dehydrogenase (EC 1.1.1.211)
  3-hydroxyacyl-CoA dehydrogenase (EC 1.1.1.35)

Orthologs
  3-hydroxyacyl-CoA dehydrogenase (HADH, K00022): human HADH
  3-hydroxyacyl-CoA dehydrogenase / enoyl-CoA hydratase / 3-hydroxybutyryl-CoA epimerase (fadJ, K01782): E. coli fadJ
  3-hydroxyacyl-CoA dehydrogenase / enoyl-CoA hydratase / 3-hydroxybutyryl-CoA epimerase / enoyl-CoA isomerase (fadB, K01825): E. coli fadB
  enoyl-CoA hydratase / 3-hydroxyacyl-CoA dehydrogenase / 3,2-trans-enoyl-CoA isomerase (EHHADH, K07514): human EHHADH
  enoyl-CoA hydratase / long-chain 3-hydroxyacyl-CoA dehydrogenase (HADHA, K07515): human HADHA
  3-hydroxyacyl-CoA dehydrogenase (fadN, K07516)
  enoyl-CoA hydratase/3-hydroxyacyl-CoA dehydrogenase (MFP2, K10527): Arabidopsis MFP2, AIM1

Cross-references
  RHEA: 31170
